PPT2 (SGD:S000006069)
GO-CAM causal activity model. Organism: Saccharomyces cerevisiae S288C.

Annotated activities:
- PPT2 has holo-[acyl-carrier-protein] synthase activity [direct assay: PMID 9712852]
- PPT2 acts in holo-[acyl-carrier-protein] biosynthetic process [direct assay: PMID 9712852]
Other statements:
- PPT2 (located in mitochondrion) [mutant phenotype: PMID 9712852]